Active killing of motoneurons through death receptors under pathological context
Death Receptors in the Selective Degeneration of Motoneurons in Amyotrophic Lateral Sclerosis. Julianne Aebischer, et al. J Neurodegener Dis. 2013;2013:746845. PMC4437334, F1

Active killing of motoneurons through death receptors under pathological context. Fas activation induces a motoneuron-restricted signaling pathway, in which both Fas-Daxx and Fas-FADD branches act synergistically to execute the death program. The production of NO is an obligatory step of the Fas pathway that leads to the downregulation of CRT, which promotes ER stress and upregulation of FasL that in turn activates Fas. Mobilization of FasL to the plasma membrane was also shown to occur following the stimulation of P2X7 receptor by nitrated Hsp90. CRMP4a ALS-linked SOD1 sensitizes motoneurons to this Fas/NO feedback loop. The entry in the amplification loop can be achieved by exogenous NO or Fas agonists (i.e., FasL or circulating agonistic anti-Fas antibodies) that can originate from motoneuron environment. IFNγ produced by mutant astrocytes promotes the engagement of LT-βR pathway by increasing levels of LIGHT in motoneurons. LT-βR-mediated death of motoneurons implicates p38 kinase, caspase-9 and -6, and lamin A cleavage but occurs independently of caspase-8, cytochrome c release, and the caspase-3/-7 pathway. Immune cells, serum, and cerebrospinal fluid may represent another source for IFNγ. NGF produced by activated astrocytes triggers death of motoneurons following engagement of p75NTR, which become reexpressed in pathological condition. p75NTR-induced death of motoneurons involves activation of nSMase, production of ceramide, formation of reactive oxygen and nitrogen species, the release of cytochrome c from the mitochondria, and activation of caspase-3. Regarding their own proper characteristics, vulnerable motoneurons would be more susceptible to this non-cell-autonomous effect.

Possible Homo sapiens genes, matched automatically to the figure's text: FAS, FADD, DAXX, BID, IFNGR1, IFNGR2, IFNG, NGF, LTBR
Possible Mus musculus genes, matched automatically to the figure's text: Fas, Fadd, Daxx, Bid, Ifngr1, Ifngr2, Ifng, Ngf, Fasl, Ltbr
